Organism: Homo sapiens

Regulation collected from pathway and interaction resources:
- FOXP3 (Forkhead box protein P3) regulates transcription of [this gene product] [HTRIdb; PMID 20554955]

Intercellular roles and location: cell surface, cell surface ligand, extracellular, plasma membrane transmembrane, receptor, transmembrane, transmembrane predicted

Target: BTN2A3P
Identifier: Q96KV6
Protein name: Putative butyrophilin subfamily 2 member A3